Organism: Homo sapiens
Assembly: Heteropentamer

Components:
1. RFC4 (Replication factor C subunit 4, UniProt P35249), 1 copy
2. RFC2 (Replication factor C subunit 2, UniProt P35250), 1 copy
3. RFC5 (Replication factor C subunit 5, UniProt P40937), 1 copy
4. RFC3 (Replication factor C subunit 3, UniProt P40938), 1 copy
5. ATAD5 (ATPase family AAA domain-containing protein 5, UniProt Q96QE3), 1 copy

Reactome: R-HSA-68436
hu.MAP: huMAP3_08497.1
Evidence: biological system reconstruction evidence based on inference from background scientific knowledge used in manual assertion (ECO:0005547)
References: PMID 38871854, PMID 31160570

Complex: DNA replication factor C complex, ATAD5 variant
Complex Portal accession: CPX-26030
Also called: C17orf41-RFC complex; FRAG1-RFC complex; RLC, RFC-like complex; PCNA unloading complex; Elg1-replication factor C-like complex; ATAD5-RFC, Alternative proliferating cell nuclear antigen (PCNA) clamp-unloading complex

DNA-dependent ATPase clamp-unloader complex that acts to remove PCNA (P12004, CPX-538) remaining on DNA after the completion of DNA replication and repair during the S phase of the cell cycle. The complex binds to DNA-loaded PCNA to induce opening of the PCNA ring, leading to the release of ATAD5-RFC bound-PCNA. ATAD5-RFC is thought to unload PCNA many-fold more efficiently than the canonical RFC complex (CPX-415). PCNA release from the chromatin after chromosomal duplication is crucial in preventing inappropriate recruitment of replication enzymes and preventing premature termination of DNA replication. Additionally, ATAD5-RFC also participates in de-ubiquiniation of ubiquinated PCNA (Ub-PCNA) to aid in the removal of chromatin-bound Ub-PCNA from DNA to resume normal DNA replication after bypass.

Properties: RFC consists of five subunits in a spiral arrangement, each subunit being AAA+ family proteins, and the complex contains four ATP sites located at subunit interfaces. A cavity exists in the center of this protein spiral that accommodates double-stranded DNA. Conserved polar and positively charged residues line the cavity and interact with DNA. There is a gap between two subunits, ATAD5 and RFC5, which may provide an exit path for single-stranded DNA from the central cavity. ATAD5's ATP binding pocket contains a Walker A motif with an essential conserved Lys-1138 and a putative Walker B motif (1301-1308, LELFEEVD) to facilitate the ATP hydrolysis needed for ATAD5-RFC to eject from the PCNA-encircling DNA. The canonical RFC and ATAD5-RFC catalyze reactions in the opposite direction, possible due to the different position of ATAD5 versus RFC1 (P35251) in the complex. ATAD5 has two unique locking loops on the outside that together with a plug fills the DNA-binding RFC internal chamber, tie-ing the ATAD5-RFC complex into a rigid structure. This prevents the necessary conformation changes needed for DNA entering the internal chamber making it incompatible for DNA loading.

Gene Ontology: DNA clamp unloader activity (GO:0061860); nucleus (GO:0005634); ATP hydrolysis activity (GO:0016887); chromatin binding (GO:0003682); Elg1 RFC-like complex (GO:0031391)